L-idonate degradation: steps and enzymes across species

Class: Carbohydrate acid metabolism. Curated in 3 organisms.

Members:
- 5-keto-D-gluconate 5-reductase (EC 1.1.1.69), 2 proteins: D-gluconate + NAD(+) = 5-dehydro-D-gluconate + NADH + H(+); D-gluconate + NADP(+) = 5-dehydro-D-gluconate + NADPH + H(+)
- L-idonate 5-dehydrogenase (NAD(P)(+)) (EC 1.1.1.264), 1 protein: L-idonate + NADP(+) = 5-dehydro-D-gluconate + NADPH + H(+); L-idonate + NAD(+) = 5-dehydro-D-gluconate + NADH + H(+)
- Thermosensitive gluconokinase (EC 2.7.1.12), 1 protein: D-gluconate + ATP = 6-phospho-D-gluconate + ADP + H(+)
- Gnt-II system L-idonate transporter, 1 protein: L-idonate(in) + H(+)(in) = L-idonate(out) + H(+)(out); D-gluconate(in) + H(+)(in) = D-gluconate(out) + H(+)(out); 5-dehydro-D-gluconate(in) + H(+)(in) = 5-dehydro-D-gluconate(out) + H(+)(out)
- L-idonate 5-dehydrogenase (EC 1.1.1.366), 1 protein: L-idonate + NAD(+) = 5-dehydro-D-gluconate + NADH + H(+)
